AT5G45960, GDSL esterase/lipase (Arabidopsis thaliana)

Lipid-related gene in the LIPID MAPS Proteome Database (LMP010332). Gene ID 834636. UniProt Q9FJ40.

Synonyms: K15I22.16; K15I22_16
Alternate names: GDSL esterase/lipase
EC Number: 3.1.1.-
Similarity: Belongs to the 'GDSL' lipolytic enzyme family. {ECO:0000305}.
Subcellular Location: Secreted {ECO:0000305}.
BioCyc pathways: triacylglycerol degradation
GO function: hydrolase activity, acting on ester bonds (IEA)
GO process: lipid catabolic process (IEA)
GO component: extracellular region (IEA)
Domains: Lipase, GDSL